EC 1.13.99.1: inositol oxygenase (BRENDA) (part 3 of 3)
Reaction: myo-inositol + O2 = D-glucuronate + H2O

pH optimum:
- 6; Sus scrofa, Bos taurus [Reddy 1981b, Graham 1985, Reddy 1981c, Naber 1986]
- 6-6.5; Sporopachydermia lactativora [Kanter 2003]
- 6.8-7.2; Rattus norvegicus [Charalampous 1959]
- 7.5; Arabidopsis thaliana [Teng 2019]
- 8; Mus musculus, Thermothelomyces thermophilus [Teng 2019]
- 8 (assay at); Mus musculus, Komagataella phaffii, Rattus norvegicus, Homo sapiens, Sus scrofa [Moon 2009, Nayak 2011, Liu 2016, Tominaga 2016, Sun 2016]

pH range:
- 4.5-10 (almost no activity at pH 4.5, approx. 10% of maximal ativity at pH 10.0, approx. 70% of maximal activity at pH 8.0, i.e. a second optima); Sporopachydermia lactativora [Kanter 2003]
- 6.5-7.4 (sharp decrease of activity below pH 6.5 and above pH 7.4); Rattus norvegicus [Charalampous 1959]
- 7-8.5 (the enzyme keeps more than 70% of the highest activity at a range from pH 7.0-8.5. When the pH is lower than 6.0, the activity decreases rapidly); Arabidopsis thaliana [Teng 2019]
- 7-8.5 (the enzyme shows high activity (more than 70%) across the pH range from 7.5-8.5); Mus musculus [Teng 2019]
- 7.5-8.5 (the enzyme shows high activity (more than 70%) across the pH range from 7.5-8.5); Thermothelomyces thermophilus [Teng 2019]

Temperature optimum:
- 30 °C; Sporopachydermia lactativora, Arabidopsis thaliana [Kanter 2003, Teng 2019]
- 30 °C (assay at); Mus musculus [Moon 2009, Nayak 2011]
- 35 °C (assay at); Rattus norvegicus [Charalampous 1959]
- 37 °C; Mus musculus, Thermothelomyces thermophilus [Teng 2019]
- 37 °C (assay at); Mus musculus, Komagataella phaffii, Rattus norvegicus, Homo sapiens, Sus scrofa [Liu 2016, Tominaga 2016, Sun 2016]

Temperature range:
- 20-37 °C (enzyme maintains approximately 75% of its highest activity at a broad range from 20°C to 37°C. The activity decreases rapidly when the temperature is higher than 50°C); Mus musculus, Thermothelomyces thermophilus, Arabidopsis thaliana [Teng 2019]
- 60 °C (approx. 30% of maximal activity at 0°C and 50°C, respectively); Sporopachydermia lactativora [Kanter 2003]

pI:
- 4.93 (sequence calculation); Arabidopsis thaliana [Chen 2015]

pH stability:
- 6-8 (the enzyme retains more than 70% activity after 30 min at pH 6.0-8.0. After 30 min at pH 9.0, the enzyme activity drops to 50% of the original value); Mus musculus, Thermothelomyces thermophilus, Arabidopsis thaliana [Teng 2019]

Thermal stability:
- 34 °C (inactivation during 15 min assay); Sus scrofa [Reddy 1981c]
- 37 °C (the enzyme exhibits approximately 70% of its activity after incubation at 37°C for 40 min and possesses 30% of its initial activity after incubation at 37°C for 1 h); Thermothelomyces thermophilus [Teng 2019]
- 37 °C (the enzyme shows less than 40% of its activity at 37 °C for 40 min); Mus musculus, Arabidopsis thaliana [Teng 2019]

Stability:
- after storage at 4°C for few weeks, a specific truncation due to degradation is observed, extended storage also causes the accumulation of a small proportion of apparantly dimerized MIOX; Mus musculus, Rattus norvegicus, Homo sapiens [Arner 2004]
- Catalase protects from H2O2 inactivation; Sus scrofa [Naber 1986]
- Completely active even in absence of Fe(II) and cysteine if it has been stored at -20°C for days to weeks at pH 6.0 with 1 mM glutathione; Sus scrofa [Naber 1986]

Storage:
- -20°C for weeks or months: activation -20°C, completely active even in absence of Fe(II) and cysteine for days to weeks at pH 6.0 with 1 mM glutathione; Sus scrofa [Reddy 1981a, Naber 1986]
- -20°C, extensive loss of activity after 1 or 2 days; Rattus norvegicus [Charalampous 1959]
- 0°C, 12 h, extensive loss of activity; Rattus norvegicus [Charalampous 1959]

Oxidation stability:
- Highly unstable in presence of oxygen, in early stages of inactivation: reactivation by reducing agents like NaBH4; Rattus norvegicus [Koller 1979]
- Sensitive to oxidants: H2O2, ferricyanide, FeCl3, CuSO4, HgCl2; Sus scrofa [Naber 1986]
- Sensitive to reductants, e.g. ferrocyanide; Sus scrofa [Naber 1986]

Crystal structure:
- crystals grow from a solution containing 20 mg/ml MIOX, 20 mM myo-inositol, 50 mM Mes pH 6.0, 50 mM NaCl, 2 mM Tris(2-carboxyethyl)-phosphine hydrochloride and 4.4 M sodium formate; Mus musculus [Brown 2006b]
- in complex with myo-inosose-1 bound in a terminal mode to the enzyme's diiron cluster site. The N-terminus is important, through coordination of a set of loops covering the active site, in shielding the active site during catalysis. Role of residue K127 in governing the access o the diiron cluster; Homo sapiens [Thorsell 2008]
- sitting drop vapour diffusion method producing crystals from unbuffered 4.4 M sodium formate; Mus musculus [Brown 2006a]

Cloning:
- expressed in Arabidopsis thaliana; Triticum aestivum [Alok 2020]
- expressed in Escherichia coli; Mus musculus [Brown 2006a, Brown 2006b, Xing 2006c, Nayak 2011]
- expressed in Escherichia coli BL21(DE3) cells; Mus musculus [Xing 2006a]
- expressed in Escherichia coli in the presence of the iron chelator, 1,10-phenanthroline to create iron-free MIOX; Mus musculus [Xing 2006b]
- expressed in Escherichia coli strain BW25113; Mus musculus, Thermothelomyces thermophilus, Arabidopsis thaliana [Teng 2019]
- expressed in Escherichia coli strain EA31 and Saccharomyces cerevisiae strain SG; Mus musculus [Zheng 2018]
- expressed in LLC-PK1 cells; Mus musculus [Dutta 2017]
- expression in Agrobacterium tumefaciens; Arabidopsis thaliana [Siddique 2009]
- expression in epithelial cell line LLC-PK1; Homo sapiens [Prabhu 2005]
- expression in Escherichia coli; Mus musculus, Rattus norvegicus, Homo sapiens, Arabidopsis thaliana, Mammalia [Arner 2004, Lorence 2004, Moon 2009, Bollinger 2009]
- gene AtMIOX1, phylogenetic tree, semi-quantitative reverse transcriptase enzyme expression analysis; Arabidopsis thaliana [Chen 2015]
- gene GsMIOX1a, genetic structure, phylogenetic tree, ectopic expression under control of the constitutive CaMV35S promoter in Arabidopsis thaliana leads to enhanced tolerance to alkaline stress, while expression of enzyme mutant atmiox1 mutant decreases alkaline stress tolerance in Arabidopsis thaliana ecotype Columbia, quantitative real-time PCR enzyme expression analysis. The expression levels of some alkaline stress-responsive and inducible marker genes, including H+-Ppase, NADP-ME, KIN1 and RD29B, are also up-regulated in GsMIOX1a overexpression lines compared with the wild-type and atmiox1 mutant expressing plants; Glycine soja [Chen 2015]
- gene MIOX, kidney-specific expression, recombinant expression of GST-tagged enzyme in HEK-293 cells, cleavage of the GST tag by thrombin; Homo sapiens [Gaut 2014]
- gene MIOX, quantitative enzyme expression analysis; Mus musculus, Homo sapiens [Zhan 2015]
- gene MIOX, quantitative real-time PCR enzyme expression analysis; Mus musculus, Rattus norvegicus, Homo sapiens, Sus scrofa [Tominaga 2016]
- gene MIOX, quantitative real-time PCR enzyme expression analysis, overexpression of MIOX in LLC-PK1 cells boosts the generation of H2O2; Sus scrofa [Sun 2016]
- gene miox, recombinant expression in Pichia pastoris, coexpression with urinate dehydrogenase (Udh) from Pseudomonas putida KT2440 as fusion protein; Komagataella phaffii [Liu 2016]
- gene MIOX1, transient recombinant overexpression of GFP-tagged OsMIOX, co-localizing with the endoplasmic reticulum marker, in Nicotiana benthamiana protoplasts, quantitative real-Time PCR enzyme expression analysis, recombinant expression of GST-tagged OsMIOX1 with MBP-tagged PeaT1 in Saccharomyces cerevisiae in the two-hybrid-system; Oryza sativa [Shi 2017]
- gene mMIOX, recombinant expression in Pichia pastoris, coexpression with urinate dehydrogenase (Udh) from Pseudomonas putida KT2440, recombinant coexpression of the enzyme in Escherichia coli with myo-inositol-1-phosphate synthase from Saccharomyces cerevisiae and urinate dehydrogenase (Udh) from Pseudomonas putida KT2440; Mus musculus [Liu 2016]
- genotyping of MIOX in Caucasian type I diabetes mellitus patients, overview; Homo sapiens [Yang 2010]
- in Arabidpsis thaliana, myo-inositol oxygenase is encoded by four genes, gene MIOX1, quantitative real-time PCR enzyme expression analysis; Arabidopsis thaliana [Siddique 2014b]
- in Arabidpsis thaliana, myo-inositol oxygenase is encoded by four genes, gene MIOX2, quantitative real-time PCR enzyme expression analysis; Arabidopsis thaliana [Siddique 2014b]
- in Arabidpsis thaliana, myo-inositol oxygenase is encoded by four genes, gene MIOX4, quantitative real-time PCR enzyme expression analysis; Arabidopsis thaliana [Siddique 2014b]
- in Arabidpsis thaliana, myo-inositol oxygenase is encoded by four genes, gene MIOX5, quantitative real-time PCR enzyme expression analysis; Arabidopsis thaliana [Siddique 2014b]
- open reading frame of 849 base pairs; Sus scrofa [Arner 2001]
- transfection into NRK-52E cells; Rattus norvegicus [Lu 2009]

Purification:
- affinity chromatography; Rattus norvegicus [Koller 1984]
- AG1-X8 resin column chromatography; Mus musculus [Xing 2006b]
- ammonium sulfate, DEAE-column, butyl-Sepharose, Superdex 75, Mono Q; Sporopachydermia lactativora [Kanter 2003]
- DEAESepharose FF column chromatography and Sephacryl S-200 HR chromatography; Mus musculus [Xing 2006a]
- Ni-NTA column chromatography; Mus musculus, Thermothelomyces thermophilus, Arabidopsis thaliana [Teng 2019]
- Ni2+-affinity chromatography; Mus musculus [Brown 2006b]
- Ni2+-affinity chromatography and S200 HR10/30 column chromatography; Mus musculus [Brown 2006a]
- recombinant MIOX; Mus musculus, Rattus norvegicus, Homo sapiens [Arner 2004]
- recombinant MIOX4; Arabidopsis thaliana [Lorence 2004]

Application:
- diagnostics (the kidney-specific protein myo-inositol oxygenase is a potential biomarker of acute kidney injury, AKI); Homo sapiens [Gaut 2014]
- medicine (the enzyme is a marker in the diagnosis of acute kidney injury); Homo sapiens [Mertoglu 2018]
- medicine (the enzyme is a possible target for treatment of diabetic kidney disease. MIOX enzyme inhibitor D-glucarate might be a potential therapeutic agent for the amelioration of diabetic kidney disease); Mus musculus, Homo sapiens [Zhan 2015]

Names used:
- amyoinositol oxygenase; Oryza sativa [Shi 2017]
- AtMIOX; Arabidopsis thaliana [Chen 2015]
- GsMIOX1a; Glycine soja [Chen 2015]
- inositol oxygenase 1; Arabidopsis thaliana, Glycine soja [Chen 2015]
- InOx; Sporopachydermia lactativora [Kanter 2003]
- MIOX; Mus musculus, Rattus norvegicus, Homo sapiens, Sus scrofa, Mammalia, Arabidopsis thaliana, Komagataella phaffii, Glycine soja, Triticum aestivum, Thermothelomyces thermophilus [Arner 2004, Prabhu 2005, Brown 2006a, Arner 2006, Xing 2006a, Xing 2006b, Kim 2006, Brown 2006b, Xing 2006c, Moon 2009, Bollinger 2009, Lu 2009, Endres 2009, Yang 2010, Senthilraja 2013, Gaut 2014, Liu 2016, Zhan 2015, Tominaga 2016, Sun 2016, Siddique 2014b, Chen 2015, Tominaga 2019, Alok 2020, Teng 2019]
- MIOX; further papers [Dutta 2017, Deng 2019, Mertoglu 2018, Zheng 2018]
- MIOX1; Arabidopsis thaliana [Kanter 2005, Siddique 2009, Endres 2009, Siddique 2014b]
- MIOX2; Arabidopsis thaliana [Kanter 2005, Siddique 2009, Endres 2009, Alford 2012, Siddique 2014b]
- MIOX4; Arabidopsis thaliana [Lorence 2004, Kanter 2005, Siddique 2009, Endres 2009, Alford 2012, Siddique 2014b]
- MIOX5; Arabidopsis thaliana [Kanter 2005, Siddique 2009, Endres 2009, Siddique 2014b]
- mMIOX; Mus musculus [Liu 2016]
- Myo-inositol oxygenase; Mus musculus, Homo sapiens, Sus scrofa, Arabidopsis thaliana, Mammalia, Rattus norvegicus, Komagataella phaffii, Oryza sativa, Glycine soja, Triticum aestivum, Thermothelomyces thermophilus [Brown 2006a, Arner 2006, Xing 2006a, Xing 2006b, Kim 2006, Kanter 2005, Brown 2006b, Xing 2006c, Moon 2009, Bollinger 2009, Lu 2009, Siddique 2009, Endres 2009, Yang 2010, Alford 2012, Senthilraja 2013, Nayak 2011, Siddique 2014a, Gaut 2014, Liu 2016, Shi 2017, Zhan 2015, Tominaga 2016, Sun 2016, Siddique 2014b]
- Myo-inositol oxygenase; further papers [Chen 2015, Tominaga 2019, Alok 2020, Teng 2019, Dutta 2017, Deng 2019, Mertoglu 2018, Zheng 2018]
- OsMIOX; Oryza sativa [Shi 2017]
- ppMIOX; Komagataella phaffii [Liu 2016]
- renal-specific oxidoreductase/myo-inositol oxygenase; Mus musculus [Nayak 2005]
- RSOR/MIOX; Mus musculus [Nayak 2005]

KM (mM):
- 2.105 myo-inositol mutant enzyme S173N, at 37°C, pH not specified in the publication; Mus musculus [Zheng 2018]
- 2.516 myo-inositol mutant enzyme D82Y/S173N/L240M, at 37°C, pH not specified in the publication; Mus musculus [Zheng 2018]
- 2.905 myo-inositol mutant enzyme Q62H, at 37°C, pH not specified in the publication; Mus musculus [Zheng 2018]
- 3.573 myo-inositol mutant enzyme D82Y, at 37°C, pH not specified in the publication; Mus musculus [Zheng 2018]
- 4.55 myo-inositol wild type enzyme, at 37°C, pH not specified in the publication; Mus musculus [Zheng 2018]
- 7.629 myo-inositol mutant enzyme L240M, at 37°C, pH not specified in the publication; Mus musculus [Zheng 2018]

kcat (1/s):
- 109.9 myo-inositol mutant enzyme L240M, at 37°C, pH not specified in the publication; Mus musculus [Zheng 2018]
- 110.8 myo-inositol mutant enzyme D82Y/S173N/L240M, at 37°C, pH not specified in the publication; Mus musculus [Zheng 2018]
- 129.4 myo-inositol mutant enzyme D82Y, at 37°C, pH not specified in the publication; Mus musculus [Zheng 2018]
- 59.5 myo-inositol mutant enzyme Q62H, at 37°C, pH not specified in the publication; Mus musculus [Zheng 2018]
- 76.8 myo-inositol wild type enzyme, at 37°C, pH not specified in the publication; Mus musculus [Zheng 2018]
- 85.1 myo-inositol mutant enzyme S173N, at 37°C, pH not specified in the publication; Mus musculus [Zheng 2018]

References:
[Charalampous 1959] Charalampous, F.C. Biochemical studies on inositol. V. Purification and properties of the enzyme that cleaves inositol to D-glucuronic acid (1959), J. Biol. Chem., 234, 220-227.
[Reddy 1981a] Reddy, C.C.; Hamilton, G.A. Activation of homogeneous preparations of hog kidney myo-inositol oxygenase by quinolinic acid and ferrous ions (1981), Biochem. Biophys. Res. Commun., 100, 1389-1395.
[Reddy 1981b] Reddy, C.C.; Swan, J.S.; Hamilton, G.A. myo-Inositol oxygenase from hog kidney. I. Purification and characterization of the oxygenase and of an enzyme complex containing the oxygenase and D-glucuronate reductase (1981), J. Biol. Chem., 156, 8510-8518.
[Koller 1979] Koller, F.; Hoffmann-Ostenhof, O. myo-Inositol oxygenase from rat kidneys. I: Purification by affinity chromatography; physical and catalytic properties (1979), Hoppe-Seyler's Z. Physiol. Chem., 360, 507-513.
[Koller 1984] Koller, F.; Koller, E. Affinity chromatography of myo-inositol oxygenase from rat kidney by means of an insoluble D-galacto-hexodialdose derivative (1984), J. Chromatogr., 283, 191-197.
[Graham 1985] Graham, M.N.; Mantle, T.J. Partial purification of myo-inositol oxygenase from ox kidney by using phenyl-Sepharose (1985), Biochem. Soc. Trans., 13, 481.
[Reddy 1981c] Reddy, C.C.; Pierzchala, P.A.; Hamilton, G.A. myo-Inositol oxygenase from hog kidney. II. Catalytic properties of the homogeneous enzyme (1981), J. Biol. Chem., 256, 8519-8524.
[Naber 1986] Naber, N.I.; Swan, J.S.; Hamilton, G.A. L-myo-Inosose-1 as a probable intermediate in the reaction catalyzed by myo-inositol oxygenase (1986), Biochemistry, 25, 7201-7207.
[Arner 2001] Arner, R.J.; Prabhu, K.S.; Thompson, J.T.; Hildenbrandt, G.R.; Liken, A.D.; Reddy, C.C. myo-Inositol oxygenase: molecular cloning and expression of a unique enzyme that oxidizes myo-inositol and D-chiro-inositol (2001), Biochem. J., 360, 313-320.
[Arner 2004] Arner, R.J.; Prabhu, K.S.; Reddy, C.C. Molecular cloning, expression, and characterization of myo-inositol oxygenase from mouse, rat, and human kidney (2004), Biochem. Biophys. Res. Commun., 324, 1386-1392.
[Prabhu 2005] Prabhu, K.S.; Arner, R.J.; Vunta, H.; Reddy, C.C. Up-regulation of human myo-inositol oxygenase by hyperosmotic stress in renal proximal tubular epithelial cells (2005), J. Biol. Chem., 280, 19895-19901.
[Lorence 2004] Lorence, A.; Chevone, B.I.; Mendes, P.; Nessler, C.L. myo-Inositol oxygenase offers a possible entry point into plant ascorbate biosynthesis (2004), Plant Physiol., 134, 1200-1205.
[Kanter 2003] Kanter, U.; Becker, M.; Friauf, E.; Tenhaken, R. Purification, characterization and functional cloning of inositol oxygenase from Cryptococcus (2003), Yeast, 20, 1317-1329.
[Brown 2006a] Brown, P.M.; Caradoc-Davies, T.T.; Dickson, J.M.; Cooper, G.J.; Loomes, K.M.; Baker, E.N. Purification, crystallization and preliminary crystallographic analysis of mouse myo-inositol oxygenase (2006), Acta Crystallogr. Sect. F, F62, 811-813.
[Arner 2006] Arner, R.J.; Prabhu, K.S.; Krishnan, V.; Johnson, M.C.; Reddy, C.C. Expression of myo-inositol oxygenase in tissues susceptible to diabetic complications (2006), Biochem. Biophys. Res. Commun., 339, 816-820.
[Xing 2006a] Xing, G.; Hoffart, L.M.; Diao, Y.; Prabhu, K.S.; Arner, R.J.; Reddy, C.C.; Krebs, C.; Bollinger, J.M. A coupled dinuclear iron cluster that is perturbed by substrate binding in myo-inositol oxygenase (2006), Biochemistry, 45, 5393-5401.
[Xing 2006b] Xing, G.; Barr, E.W.; Diao, Y.; Hoffart, L.M.; Prabhu, K.S.; Arner, R.J.; Reddy, C.C.; Krebs, C.; Bollinger, J.M. Oxygen activation by a mixed-valent, diiron(II/III) cluster in the glycol cleavage reaction catalyzed by myo-inositol oxygenase (2006), Biochemistry, 45, 5402-5412.
[Kim 2006] Kim, S.H.; Xing, G.; Bollinger, J.M.; Krebs, C.; Hoffman, B.M. Demonstration by 2H ENDOR spectroscopy that myo-inositol binds via an alkoxide bridge to the mixed-valent diiron center of myo-inositol oxygenase (2006), J. Am. Chem. Soc., 128, 10374-10375.
[Kanter 2005] Kanter, U.; Usadel, B.; Guerineau, F.; Li, Y.; Pauly, M.; Tenhaken, R. The inositol oxygenase gene family of Arabidopsis is involved in the biosynthesis of nucleotide sugar precursors for cell-wall matrix polysaccharides (2005), Planta, 221, 243-254.
[Nayak 2005] Nayak, B.; Xie, P.; Akagi, S.; Yang, Q.; Sun, L.; Wada, J.; Thakur, A.; Danesh, F.R.; Chugh, S.S.; Kanwar, Y.S. Modulation of renal-specific oxidoreductase/myo-inositol oxygenase by high-glucose ambience (2005), Proc. Natl. Acad. Sci. USA, 102, 17952-17957.
[Brown 2006b] Brown, P.M.; Caradoc-Davies, T.T.; Dickson, J.M.; Cooper, G.J.; Loomes, K.M.; Baker, E.N. Crystal structure of a substrate complex of myo-inositol oxygenase, a di-iron oxygenase with a key role in inositol metabolism (2006), Proc. Natl. Acad. Sci. USA, 103, 15032-15037.
[Xing 2006c] Xing, G.; Diao, Y.; Hoffart, L.M.; Barr, E.W.; Prabhu, K.S.; Arner, R.J.; Reddy, C.C.; Krebs, C.; Bollinger, J.M. Evidence for C-H cleavage by an iron-superoxide complex in the glycol cleavage reaction catalyzed by myo-inositol oxygenase (2006), Proc. Natl. Acad. Sci. USA, 103, 6130-6135.
[Thorsell 2008] Thorsell, A.G.; Persson, C.; Voevodskaya, N.; Busam, R.D.; Hammarstroem, M.; Graeslund, S.; Graeslund, A.; Hallberg, B.M. Structural and biophysical characterization of human myo-inositol oxygenase (2008), J. Biol. Chem., 283, 15209-15216.
[Moon 2009] Moon, T.S.; Yoon, S.H.; Lanza, A.M.; Roy-Mayhew, J.D.; Prather, K.L. Production of glucaric acid from a synthetic pathway in recombinant Escherichia coli (2009), Appl. Environ. Microbiol., 75, 589-595.
[Bollinger 2009] Bollinger, J.M.; Diao, Y.; Matthews, M.L.; Xing, G.; Krebs, C. myo-Inositol oxygenase: a radical new pathway for O(2) and C-H activation at a nonheme diiron cluster (2009), Dalton Trans., 2009, 905-914.
[Lu 2009] Lu, Y.; Liu, C.; Miao, X.; Xu, K.; Wu, X.; Liu, C. Increased expression of myo-inositol oxygenase is involved in the tubulointerstitial injury of diabetic nephropathy (2009), Exp. Clin. Endocrinol. Diabetes, 117, 257-265.
[Siddique 2009] Siddique, S.; Endres, S.; Atkins, J.M.; Szakasits, D.; Wieczorek, K.; Hofmann, J.; Blaukopf, C.; Urwin, P.E.; Tenhaken, R.; Grundler, F.M.; Kreil, D.P.; Bohlmann, H. Myo-inositol oxygenase genes are involved in the development of syncytia induced by Heterodera schachtii in Arabidopsis roots (2009), New Phytol., 184, 457-472.
[Endres 2009] Endres, S.; Tenhaken, R. Myoinositol oxygenase controls the level of myoinositol in Arabidopsis, but does not increase ascorbic acid (2009), Plant Physiol., 149, 1042-1049.
[Yang 2010] Yang, B.; Hodgkinson, A.; Millward, B.; Demaine, A. Polymorphisms of myo-inositol oxygenase gene are associated with type 1 diabetes mellitus (2010), J. Diabetes Complicat., 24, 404-408.
[Alford 2012] Alford, S.R.; Rangarajan, P.; Williams, P.; Gillaspy, G.E. myo-Inositol oxygenase is required for responses to low energy conditions in Arabidopsis thaliana (2012), Front. Plant Sci., 3, 69.
[Senthilraja 2013] Senthilraja, P.; Paul Aime, N.; Manikandaprabhu, S.; Prakash, M. Computational screening and docking analysis of natural compounds derived from mangrove plant against type-2 diabetes, myo-inositol oxygenase enzyme (MIOX) (2013), Int. J. Pharm. Sci. Rev. Res., 20, 158-161.
[Nayak 2011] Nayak, B.; Kondeti, V.K.; Xie, P.; Lin, S.; Viswakarma, N.; Raparia, K.; Kanwar, Y.S. Transcriptional and post-translational modulation of myo-inositol oxygenase by high glucose and related pathobiological stresses (2011), J. Biol. Chem., 286, 27594-27611.
[Siddique 2014a] Siddique, S.; Endres, S.; Sobczak, M.; Radakovic, Z.; Fragner, L.; Grundler, F.; Weckwerth, W.; Tenhaken, R.; Bohlmann, H. Myo-inositol oxygenase is important for the removal of excess myo-inositol from syncytia induced by Heterodera schachtii in Arabidopsis roots (2014), New Phytol., 201, 476-85.
[Gaut 2014] Gaut, J.P.; Crimmins, D.L.; Ohlendorf, M.F.; Lockwood, C.M.; Griest, T.A.; Brada, N.A.; Hoshi, M.; Sato, B.; Hotchkiss, R.S.; Jain, S.; Ladenson, J.H. Development of an immunoassay for the kidney-specific protein myo-inositol oxygenase, a potential biomarker of acute kidney injury (2014), Clin. Chem., 60, 747-757 .
[Liu 2016] Liu, Y.; Gong, X.; Wang, C.; Du, G.; Chen, J.; Kang, Z. Production of glucaric acid from myo-inositol in engineered Pichia pastoris (2016), Enzyme Microb. Technol., 91, 8-16 .
[Shi 2017] Shi, F.; Dong, Y.; Zhang, Y.; Yang, X.; Qiu, D. Overexpression of the PeaT1 elicitor gene from Alternaria tenuissima improves drought tolerance in rice plants via interaction with a myo-inositol oxygenase (2017), Front. Plant Sci., 8, 970 .
[Zhan 2015] Zhan, M.; Usman, I.M.; Sun, L.; Kanwar, Y.S. Disruption of renal tubular mitochondrial quality control by myo-inositol oxygenase in diabetic kidney disease (2015), J. Am. Soc. Nephrol., 26, 1304-1321 .
[Tominaga 2016] Tominaga, T.; Dutta, R.K.; Joladarashi, D.; Doi, T.; Reddy, J.K.; Kanwar, Y.S. Transcriptional and translational modulation of myo-inositol oxygenase (Miox) by fatty acids implications in renal tubular injury induced in obesity and diabetes (2016), J. Biol. Chem., 291, 1348-1367 .
[Sun 2016] Sun, L.; Dutta, R.K.; Xie, P.; Kanwar, Y.S. myo-Inositol oxygenase overexpression accentuates generation of reactive oxygen species and exacerbates cellular injury following high glucose ambience a new mechanism relevant to the pathogenesis of diabetic nephropathy (2016), J. Biol. Chem., 291, 5688-5707 .
[Siddique 2014b] Siddique, S.; Endres, S.; Sobczak, M.; Radakovic, Z.; Fragner, L.; Grundler, F.; Weckwerth, W.; Tenhaken, R.; Bohlmann, H. Myo-inositol oxygenase is important for the removal of excess myo-inositol from syncytia induced by Heterodera schachtii in Arabidopsis roots (2014), New Phytol., 201, 476-485 .
[Chen 2015] Chen, C.; Sun, X.; Duanmu, H.; Yu, Y.; Liu, A.; Xiao, J.; Zhu, Y. Ectopic expression of a Glycine soja myo-inositol oxygenase gene (GsMIOX1a) in Arabidopsis enhances tolerance to alkaline stress (2015), PLoS ONE, 10, e0129998 .
[Tominaga 2019] Tominaga, T.; Sharma, I.; Fujita, Y.; Doi, T.; Wallner, A.K.; Kanwar, Y.S. Myo-inositol oxygenase accentuates renal tubular injury initiated by endoplasmic reticulum stress (2019), Am. J. Physiol. Renal Physiol., 316, F301-F315 .
[Alok 2020] Alok, A.; Kaur, J.; Tiwari, S. Functional characterization of wheat myo-inositol oxygenase promoter under different abiotic stress conditions in Arabidopsis thaliana (2020), Biotechnol. Lett., 42, 2035-2047 .
[Teng 2019] Teng, F.; You, R.; Hu, M.; Liu, W.; Wang, L.; Tao, Y. Production of D-glucuronic acid from myo-inositol using Escherichia coli whole-cell biocatalyst overexpressing a novel myo-inositol oxygenase from Thermothelomyces thermophile (2019), Enzyme Microb. Technol., 127, 70-74 .
[Dutta 2017] Dutta, R.K.; Kondeti, V.K.; Sharma, I.; Chandel, N.S.; Quaggin, S.E.; Kanwar, Y.S. Beneficial effects of myo-inositol oxygenase deficiency in cisplatin-induced AKI (2017), J. Am. Soc. Nephrol., 28, 1421-1436. .
[Deng 2019] Deng, F.; Sharma, I.; Dai, Y.; Yang, M.; Kanwar, Y.S. Myo-inositol oxygenase expression profile modulates pathogenic ferroptosis in the renal proximal tubule (2019), J. Clin. Invest., 129, 5033-5049 .
[Mertoglu 2018] Mertoglu, C.; Gunay, M.; Gurel, A.; Gungor, M. Myo-inositol oxygenase as a novel marker in the diagnosis of acute kidney injury (2018), J. Med. Biochem., 37, 1-6. .
[Zheng 2018] Zheng, S.; Hou, J.; Zhou, Y.; Fang, H.; Wang, T.T.; Liu, F.; Wang, F.S.; Sheng, J.Z. One-pot two-strain system based on glucaric acid biosensor for rapid screening of myo-inositol oxygenase mutations and glucaric acid production in recombinant cells (2018), Metab. Eng., 49, 212-219 .